One subsystem of iEC1349_Crooks, a genome-scale metabolic model of Escherichia coli ATCC 8739: 248 reactions and 26 genes (part 2 of 2).
The model file names no subsystems; reactions are grouped by the subsystem or pathway that their identifiers have in BiGG, VMH, KEGG or MetaCyc, so a group may be only a fragment of its pathway.

126. Phosphatidylglycerol phosphate phosphatase (periplasm, n-C14:0), EC 3.1.3.27
   H2O + Phosphatidylglycerophosphate (didodecanoyl, n-C12:0) -> Phosphatidylglycerol (didodecanoyl, n-C12:0) + Phosphate  (periplasm)
   Genes: ECOLC_RS17275 or ECOLC_RS12575

127. Cardiolipin synthase (periplasmic, n-C12:0)
   2 Phosphatidylglycerol (didodecanoyl, n-C12:0) <-> Cardiolipin (tetradodecanoyl, n-C12:0) + Glycerol  (periplasm)
   Genes: ECOLC_RS15310 or ECOLC_RS12745

128. Cardiolipin hydrolase (periplasm, n-C12:0)
   Cardiolipin (tetradodecanoyl, n-C12:0) + H2O -> H+ + 1,2-didodecanoyl-sn-glycerol 3-phosphate + Phosphatidylglycerol (didodecanoyl, n-C12:0)  (periplasm)

129. Phosphatidate phosphatase (periplasmic, n-C12:0)
   H2O + 1,2-didodecanoyl-sn-glycerol 3-phosphate -> 1,2-Diacyl-sn-glycerol (didodecanoyl, n-C12:0) + Phosphate  (periplasm)
   Genes: ECOLC_RS12575

130. Phospholipase A2 (phosphatidate, n-C12:0) (periplasm), EC 3.1.1.4
   H2O + 1,2-didodecanoyl-sn-glycerol 3-phosphate -> 1-dodecanoyl-sn-glycerol 3-phosphate + Dodecanoate (n-C12:0) + H+  (periplasm)
   Genes: ECOLC_RS22580

131. Lysophospholipase L1 (2-acylglycerophosphotidate, n-C12:0) (periplasm), EC 3.1.1.5
   1-dodecanoyl-sn-glycerol 3-phosphate + H2O -> Dodecanoate (n-C12:0) + Glycerol 3-phosphate + H+  (periplasm)
   Genes: ECOLC_RS16795

132. Phospholipase A1 (phosphatidate, n-C12:0) (periplasm), EC 3.1.1.32
   H2O + 1,2-didodecanoyl-sn-glycerol 3-phosphate -> 2-dodecanoyl-sn-glycerol 3-phosphate + Dodecanoate (n-C12:0)  (periplasm)
   Genes: ECOLC_RS22580

133. Phospholipase A1 (phosphatidylglycerol, n-C12:0) (periplasm)
   H2O + Phosphatidylglycerol (didodecanoyl, n-C12:0) -> 2-Acyl-sn-glycero-3-phosphoglycerol (n-C12:0) + Dodecanoate (n-C12:0) + H+  (periplasm)
   Genes: ECOLC_RS22580

134. Phospholipase A2 (phosphatidylglycerol, n-C12:0) (periplasm)
   H2O + Phosphatidylglycerol (didodecanoyl, n-C12:0) -> 1-Acyl-sn-glycero-3-phosphoglycerol (n-C12:0) + Dodecanoate (n-C12:0) + H+  (periplasm)
   Genes: ECOLC_RS22580

135. Lysophospholipase L1 (2-acylglycerophosphoglycerol, n-C12:0) (periplasm)
   1-Acyl-sn-glycero-3-phosphoglycerol (n-C12:0) + H2O -> Dodecanoate (n-C12:0) + Glycerophosphoglycerol + H+  (periplasm)
   Genes: ECOLC_RS16795

136. Glycerophosphodiester phosphodiesterase (Glycerophosphoglycerol), EC 3.1.4.46
   Glycerophosphoglycerol + H2O -> Glycerol 3-phosphate + Glycerol + H+  (periplasm)
   Genes: ECOLC_RS07560

137. Cardiolipin synthase (periplasmic, n-C18:0)
   2 Phosphatidylglycerol (dioctadecanoyl, n-C18:0) <-> Cardiolipin (tetraoctadecanoyl, n-C18:0) + Glycerol  (periplasm)
   Genes: ECOLC_RS15310 or ECOLC_RS12745

138. Cardiolipin hydrolase (periplasm, n-C18:0)
   Cardiolipin (tetraoctadecanoyl, n-C18:0) + H2O -> H+ + 1,2-dioctadecanoyl-sn-glycerol 3-phosphate + Phosphatidylglycerol (dioctadecanoyl, n-C18:0)  (periplasm)

139. Phosphatidate phosphatase (periplasmic, n-C18:0)
   H2O + 1,2-dioctadecanoyl-sn-glycerol 3-phosphate -> 1,2-Diacyl-sn-glycerol (dioctadecanoyl, n-C18:0) + Phosphate  (periplasm)
   Genes: ECOLC_RS12575

140. Phospholipase A2 (phosphatidate, n-C18:0) (periplasm), EC 3.1.1.4
   H2O + 1,2-dioctadecanoyl-sn-glycerol 3-phosphate -> 1-octadecanoyl-sn-glycerol 3-phosphate + H+ + Octadecanoate (n-C18:0)  (periplasm)
   Genes: ECOLC_RS22580

141. Lysophospholipase L1 (2-acylglycerophosphotidate, n-C18:0) (periplasm), EC 3.1.1.5
   1-octadecanoyl-sn-glycerol 3-phosphate + H2O -> Glycerol 3-phosphate + H+ + Octadecanoate (n-C18:0)  (periplasm)
   Genes: ECOLC_RS16795

142. Phospholipase A1 (phosphatidate, n-C18:0) (periplasm), EC 3.1.1.32
   H2O + 1,2-dioctadecanoyl-sn-glycerol 3-phosphate -> 2-octadecanoyl-sn-glycerol 3-phosphate + Octadecanoate (n-C18:0)  (periplasm)
   Genes: ECOLC_RS22580

143. Phospholipase A1 (phosphatidylglycerol, n-C18:0) (periplasm)
   H2O + Phosphatidylglycerol (dioctadecanoyl, n-C18:0) -> 2-Acyl-sn-glycero-3-phosphoglycerol (n-C18:0) + H+ + Octadecanoate (n-C18:0)  (periplasm)
   Genes: ECOLC_RS22580

144. Phospholipase A2 (phosphatidylglycerol, n-C18:0) (periplasm)
   H2O + Phosphatidylglycerol (dioctadecanoyl, n-C18:0) -> 1-Acyl-sn-glycero-3-phosphoglycerol (n-C18:0) + H+ + Octadecanoate (n-C18:0)  (periplasm)
   Genes: ECOLC_RS22580

145. Lysophospholipase L1 (2-acylglycerophosphoglycerol, n-C18:0) (periplasm)
   1-Acyl-sn-glycero-3-phosphoglycerol (n-C18:0) + H2O -> Glycerophosphoglycerol + H+ + Octadecanoate (n-C18:0)  (periplasm)
   Genes: ECOLC_RS16795

146. Cardiolipin synthase (periplasmic, n-C18:1)
   2 Phosphatidylglycerol (dioctadec-11-enoyl, n-C18:1) <-> Cardiolipin (tetraoctadec-11-enoyl, n-C18:1) + Glycerol  (periplasm)
   Genes: ECOLC_RS15310 or ECOLC_RS12745

147. Cardiolipin hydrolase (periplasm, n-C18:1)
   Cardiolipin (tetraoctadec-11-enoyl, n-C18:1) + H2O -> H+ + 1,2-dioctadec-11-enoyl-sn-glycerol 3-phosphate + Phosphatidylglycerol (dioctadec-11-enoyl, n-C18:1)  (periplasm)

148. Phosphatidate phosphatase (periplasmic, n-C18:1)
   H2O + 1,2-dioctadec-11-enoyl-sn-glycerol 3-phosphate -> 1,2-Diacyl-sn-glycerol (dioctadec-11-enoyl, n-C18:1) + Phosphate  (periplasm)
   Genes: ECOLC_RS12575

149. Phospholipase A2 (phosphatidate, n-C18:1) (periplasm)
   H2O + 1,2-dioctadec-11-enoyl-sn-glycerol 3-phosphate -> 1-octadec-11-enoyl-sn-glycerol 3-phosphate + H+ + Octadecenoate (n-C18:1)  (periplasm)
   Genes: ECOLC_RS22580

150. Lysophospholipase L1 (2-acylglycerophosphotidate, n-C18:1) (periplasm)
   1-octadec-11-enoyl-sn-glycerol 3-phosphate + H2O -> Glycerol 3-phosphate + H+ + Octadecenoate (n-C18:1)  (periplasm)
   Genes: ECOLC_RS16795

151. Phospholipase A1 (phosphatidate, n-C18:1) (periplasm)
   H2O + 1,2-dioctadec-11-enoyl-sn-glycerol 3-phosphate -> 2-octadec-11-enoyl-sn-glycerol 3-phosphate + Octadecenoate (n-C18:1)  (periplasm)
   Genes: ECOLC_RS22580

152. Phospholipase A1 (phosphatidylglycerol, n-C18:1) (periplasm)
   H2O + Phosphatidylglycerol (dioctadec-11-enoyl, n-C18:1) -> 2-Acyl-sn-glycero-3-phosphoglycerol (n-C18:1) + H+ + Octadecenoate (n-C18:1)  (periplasm)
   Genes: ECOLC_RS22580

153. Phospholipase A2 (phosphatidylglycerol, n-C18:1) (periplasm)
   H2O + Phosphatidylglycerol (dioctadec-11-enoyl, n-C18:1) -> 1-Acyl-sn-glycero-3-phosphoglycerol (n-C18:1) + H+ + Octadecenoate (n-C18:1)  (periplasm)
   Genes: ECOLC_RS22580

154. Lysophospholipase L1 (2-acylglycerophosphoglycerol, n-C18:1) (periplasm)
   1-Acyl-sn-glycero-3-phosphoglycerol (n-C18:1) + H2O -> Glycerophosphoglycerol + H+ + Octadecenoate (n-C18:1)  (periplasm)
   Genes: ECOLC_RS16795

155. Cardiolipin synthase (periplasmic, n-C14:0)
   2 Phosphatidylglycerol (ditetradecanoyl, n-C14:0) <-> Cardiolipin (tetratetradecanoyl, n-C14:0) + Glycerol  (periplasm)
   Genes: ECOLC_RS12745 or ECOLC_RS15310

156. Cardiolipin hydrolase (periplasm, n-C14:0)
   Cardiolipin (tetratetradecanoyl, n-C14:0) + H2O -> H+ + 1,2-ditetradecanoyl-sn-glycerol 3-phosphate + Phosphatidylglycerol (ditetradecanoyl, n-C14:0)  (periplasm)

157. Phosphatidate phosphatase (periplasmic, n-C14:0)
   H2O + 1,2-ditetradecanoyl-sn-glycerol 3-phosphate -> 1,2-Diacyl-sn-glycerol (ditetradecanoyl, n-C14:0) + Phosphate  (periplasm)
   Genes: ECOLC_RS12575

158. Phospholipase A2 (phosphatidate, n-C14:0) (periplasm), EC 3.1.1.4
   H2O + 1,2-ditetradecanoyl-sn-glycerol 3-phosphate -> 1-tetradecanoyl-sn-glycerol 3-phosphate + H+ + Tetradecanoate (n-C14:0)  (periplasm)
   Genes: ECOLC_RS22580

159. Lysophospholipase L1 (2-acylglycerophosphotidate, n-C14:0) (periplasm), EC 3.1.1.5
   1-tetradecanoyl-sn-glycerol 3-phosphate + H2O -> Glycerol 3-phosphate + H+ + Tetradecanoate (n-C14:0)  (periplasm)
   Genes: ECOLC_RS16795

160. Phospholipase A1 (phosphatidate, n-C14:0) (periplasm), EC 3.1.1.32
   H2O + 1,2-ditetradecanoyl-sn-glycerol 3-phosphate -> 2-tetradecanoyl-sn-glycerol 3-phosphate + Tetradecanoate (n-C14:0)  (periplasm)
   Genes: ECOLC_RS22580

161. Phospholipase A1 (phosphatidylglycerol, n-C14:0) (periplasm)
   H2O + Phosphatidylglycerol (ditetradecanoyl, n-C14:0) -> 2-Acyl-sn-glycero-3-phosphoglycerol (n-C14:0) + H+ + Tetradecanoate (n-C14:0)  (periplasm)
   Genes: ECOLC_RS22580

162. Phospholipase A2 (phosphatidylglycerol, n-C14:0) (periplasm)
   H2O + Phosphatidylglycerol (ditetradecanoyl, n-C14:0) -> 1-Acyl-sn-glycero-3-phosphoglycerol (n-C14:0) + H+ + Tetradecanoate (n-C14:0)  (periplasm)
   Genes: ECOLC_RS22580

163. Lysophospholipase L1 (2-acylglycerophosphoglycerol, n-C14:0) (periplasm)
   1-Acyl-sn-glycero-3-phosphoglycerol (n-C14:0) + H2O -> Glycerophosphoglycerol + H+ + Tetradecanoate (n-C14:0)  (periplasm)
   Genes: ECOLC_RS16795

164. Cardiolipin synthase (periplasmic, n-C14:1)
   2 Phosphatidylglycerol (ditetradec-7-enoyl, n-C14:1) <-> Cardiolipin (tetratetradec-7-enoyl, n-C14:1) + Glycerol  (periplasm)
   Genes: ECOLC_RS15310 or ECOLC_RS12745

165. Cardiolipin hydrolase (periplasm, n-C14:1)
   Cardiolipin (tetratetradec-7-enoyl, n-C14:1) + H2O -> H+ + 1,2-ditetradec-7-enoyl-sn-glycerol 3-phosphate + Phosphatidylglycerol (ditetradec-7-enoyl, n-C14:1)  (periplasm)

166. Phosphatidate phosphatase (periplasmic, n-C14:1)
   H2O + 1,2-ditetradec-7-enoyl-sn-glycerol 3-phosphate -> 1,2-Diacyl-sn-glycerol (ditetradec-7-enoyl, n-C14:1) + Phosphate  (periplasm)
   Genes: ECOLC_RS12575

167. Phospholipase A2 (phosphatidate, n-C14:1) (periplasm), EC 3.1.1.4
   H2O + 1,2-ditetradec-7-enoyl-sn-glycerol 3-phosphate -> 1-tetradec-7-enoyl-sn-glycerol 3-phosphate + H+ + Tetradecenoate (n-C14:1)  (periplasm)
   Genes: ECOLC_RS22580

168. Lysophospholipase L1 (2-acylglycerophosphotidate, n-C14:1) (periplasm), EC 3.1.1.5
   1-tetradec-7-enoyl-sn-glycerol 3-phosphate + H2O -> Glycerol 3-phosphate + H+ + Tetradecenoate (n-C14:1)  (periplasm)
   Genes: ECOLC_RS16795

169. Phospholipase A1 (phosphatidate, n-C14:1) (periplasm), EC 3.1.1.32
   H2O + 1,2-ditetradec-7-enoyl-sn-glycerol 3-phosphate -> 2-tetradec-7-enoyl-sn-glycerol 3-phosphate + Tetradecenoate (n-C14:1)  (periplasm)
   Genes: ECOLC_RS22580

170. Phospholipase A1 (phosphatidylglycerol, n-C14:1) (periplasm)
   H2O + Phosphatidylglycerol (ditetradec-7-enoyl, n-C14:1) -> 2-Acyl-sn-glycero-3-phosphoglycerol (n-C14:1) + H+ + Tetradecenoate (n-C14:1)  (periplasm)
   Genes: ECOLC_RS22580

171. Phospholipase A2 (phosphatidylglycerol, n-C14:1) (periplasm)
   H2O + Phosphatidylglycerol (ditetradec-7-enoyl, n-C14:1) -> 1-Acyl-sn-glycero-3-phosphoglycerol (n-C14:1) + H+ + Tetradecenoate (n-C14:1)  (periplasm)
   Genes: ECOLC_RS22580

172. Lysophospholipase L1 (2-acylglycerophosphoglycerol, n-C14:1) (periplasm)
   1-Acyl-sn-glycero-3-phosphoglycerol (n-C14:1) + H2O -> Glycerophosphoglycerol + H+ + Tetradecenoate (n-C14:1)  (periplasm)
   Genes: ECOLC_RS16795

173. Cardiolipin synthase (periplasmic, n-C16:0)
   2 Phosphatidylglycerol (dihexadecanoyl, n-C16:0) <-> Cardiolipin (tetrahexadecanoyl, n-C16:0) + Glycerol  (periplasm)
   Genes: ECOLC_RS15310 or ECOLC_RS12745

174. Cardiolipin hydrolase (periplasm, n-C16:0)
   Cardiolipin (tetrahexadecanoyl, n-C16:0) + H2O -> H+ + 1,2-dihexadecanoyl-sn-glycerol 3-phosphate + Phosphatidylglycerol (dihexadecanoyl, n-C16:0)  (periplasm)

175. Phosphatidate phosphatase (periplasmic, n-C16:0), EC 3.1.3.4
   H2O + 1,2-dihexadecanoyl-sn-glycerol 3-phosphate -> 1,2-Diacyl-sn-glycerol (dihexadecanoyl, n-C16:0) + Phosphate  (periplasm)
   Genes: ECOLC_RS12575

176. Phospholipase A2 (phosphatidate, n-C16:0) (periplasm), EC 3.1.1.4
   H2O + 1,2-dihexadecanoyl-sn-glycerol 3-phosphate -> 1-hexadecanoyl-sn-glycerol 3-phosphate + H+ + Hexadecanoate (n-C16:0)  (periplasm)
   Genes: ECOLC_RS22580

177. Lysophospholipase L1 (2-acylglycerophosphotidate, n-C16:0) (periplasm), EC 3.1.1.5
   1-hexadecanoyl-sn-glycerol 3-phosphate + H2O -> Glycerol 3-phosphate + H+ + Hexadecanoate (n-C16:0)  (periplasm)
   Genes: ECOLC_RS16795

178. Phospholipase A1 (phosphatidate, n-C16:0) (periplasm), EC 3.1.1.32
   H2O + 1,2-dihexadecanoyl-sn-glycerol 3-phosphate -> 2-hexadecanoyl-sn-glycerol 3-phosphate + Hexadecanoate (n-C16:0)  (periplasm)
   Genes: ECOLC_RS22580

179. Apolipoprotein N-acyltransferase (phosphatidylglycerol, periplasm)
   Applipoprotein + Phosphatidylglycerol (dihexadecanoyl, n-C16:0) -> 2-Acyl-sn-glycero-3-phosphoglycerol (n-C16:0) + Lipoprotein  (periplasm)
   Genes: ECOLC_RS16095 and ECOLC_RS10500

180. Phospholipase A1 (phosphatidylglycerol, n-C16:0) (periplasm)
   H2O + Phosphatidylglycerol (dihexadecanoyl, n-C16:0) -> 2-Acyl-sn-glycero-3-phosphoglycerol (n-C16:0) + H+ + Hexadecanoate (n-C16:0)  (periplasm)
   Genes: ECOLC_RS22580

181. Phospholipase A2 (phosphatidylglycerol, n-C16:0) (periplasm)
   H2O + Phosphatidylglycerol (dihexadecanoyl, n-C16:0) -> 1-Acyl-sn-glycero-3-phosphoglycerol (n-C16:0) + H+ + Hexadecanoate (n-C16:0)  (periplasm)
   Genes: ECOLC_RS22580

182. Lysophospholipase L1 (2-acylglycerophosphoglycerol, n-C16:0) (periplasm)
   1-Acyl-sn-glycero-3-phosphoglycerol (n-C16:0) + H2O -> Glycerophosphoglycerol + H+ + Hexadecanoate (n-C16:0)  (periplasm)
   Genes: ECOLC_RS16795

183. Cardiolipin synthase (periplasmic, n-C16:1)
   2 Phosphatidylglycerol (dihexadec-9-enoyl, n-C16:1) <-> Cardiolipin (tetrahexadec-9-enoyl, n-C16:1) + Glycerol  (periplasm)
   Genes: ECOLC_RS12745 or ECOLC_RS15310

184. Cardiolipin hydrolase (periplasm, n-C16:1)
   Cardiolipin (tetrahexadec-9-enoyl, n-C16:1) + H2O -> H+ + 1,2-dihexadec-9-enoyl-sn-glycerol 3-phosphate + Phosphatidylglycerol (dihexadec-9-enoyl, n-C16:1)  (periplasm)

185. Phosphatidate phosphatase (periplasmic, n-C16:1)
   H2O + 1,2-dihexadec-9-enoyl-sn-glycerol 3-phosphate -> 1,2-Diacyl-sn-glycerol (dihexadec-9-enoyl, n-C16:1) + Phosphate  (periplasm)
   Genes: ECOLC_RS12575

186. Phospholipase A2 (phosphatidate, n-C16:1) (periplasm)
   H2O + 1,2-dihexadec-9-enoyl-sn-glycerol 3-phosphate -> 1-hexadec-9-enoyl-sn-glycerol 3-phosphate + H+ + Hexadecenoate (n-C16:1)  (periplasm)
   Genes: ECOLC_RS22580

187. Lysophospholipase L1 (2-acylglycerophosphotidate, n-C16:1) (periplasm)
   1-hexadec-9-enoyl-sn-glycerol 3-phosphate + H2O -> Glycerol 3-phosphate + H+ + Hexadecenoate (n-C16:1)  (periplasm)
   Genes: ECOLC_RS16795

188. Phospholipase A1 (phosphatidate, n-C16:1) (periplasm)
   H2O + 1,2-dihexadec-9-enoyl-sn-glycerol 3-phosphate -> 2-hexadec-9-enoyl-sn-glycerol 3-phosphate + Hexadecenoate (n-C16:1)  (periplasm)
   Genes: ECOLC_RS22580

189. Phospholipase A1 (phosphatidylglycerol, n-C16:1) (periplasm)
   H2O + Phosphatidylglycerol (dihexadec-9-enoyl, n-C16:1) -> 2-Acyl-sn-glycero-3-phosphoglycerol (n-C16:1) + H+ + Hexadecenoate (n-C16:1)  (periplasm)
   Genes: ECOLC_RS22580

190. Phospholipase A2 (phosphatidylglycerol, n-C16:1) (periplasm)
   H2O + Phosphatidylglycerol (dihexadec-9-enoyl, n-C16:1) -> 1-Acyl-sn-glycero-3-phosphoglycerol (n-C16:1) + H+ + Hexadecenoate (n-C16:1)  (periplasm)
   Genes: ECOLC_RS22580

191. Lysophospholipase L1 (2-acylglycerophosphoglycerol, n-C16:1) (periplasm)
   1-Acyl-sn-glycero-3-phosphoglycerol (n-C16:1) + H2O -> Glycerophosphoglycerol + H+ + Hexadecenoate (n-C16:1)  (periplasm)
   Genes: ECOLC_RS16795

192. Phospholipase A2 (phosphatidylethanolamine, n-C12:0) (periplasm)
   H2O + Phosphatidylethanolamine (didodecanoyl, n-C12:0) -> 1-Acyl-sn-glycero-3-phosphoethanolamine (n-C12:0) + Dodecanoate (n-C12:0) + H+  (periplasm)
   Genes: ECOLC_RS22580

193. Lysophospholipase L1 (2-acylglycerophosphoethanolamine, n-C12:0) (periplasm)
   1-Acyl-sn-glycero-3-phosphoethanolamine (n-C12:0) + H2O -> Dodecanoate (n-C12:0) + Sn-Glycero-3-phosphoethanolamine + H+  (periplasm)
   Genes: ECOLC_RS16795

194. Glycerophosphodiester phosphodiesterase (Glycerophosphoethanolamine), EC 3.1.4.46, 3.1.4.2
   Sn-Glycero-3-phosphoethanolamine + H2O -> Ethanolamine + Glycerol 3-phosphate + H+  (periplasm)
   Genes: ECOLC_RS07560

195. Phospholipase A2 (phosphatidylethanolamine, n-C14:0) (periplasm)
   H2O + Phosphatidylethanolamine (ditetradecanoyl, n-C14:0) -> 1-Acyl-sn-glycero-3-phosphoethanolamine (n-C14:0) + H+ + Tetradecanoate (n-C14:0)  (periplasm)
   Genes: ECOLC_RS22580

196. Lysophospholipase L1 (2-acylglycerophosphoethanolamine, n-C14:0) (periplasm)
   1-Acyl-sn-glycero-3-phosphoethanolamine (n-C14:0) + H2O -> Sn-Glycero-3-phosphoethanolamine + H+ + Tetradecanoate (n-C14:0)  (periplasm)
   Genes: ECOLC_RS16795

197. Phospholipase A2 (phosphatidylethanolamine, n-C14:1) (periplasm)
   H2O + Phosphatidylethanolamine (ditetradec-7-enoyl, n-C14:1) -> 1-Acyl-sn-glycero-3-phosphoethanolamine (n-C14:1) + H+ + Tetradecenoate (n-C14:1)  (periplasm)
   Genes: ECOLC_RS22580

198. Lysophospholipase L1 (2-acylglycerophosphoethanolamine, n-C14:1) (periplasm)
   1-Acyl-sn-glycero-3-phosphoethanolamine (n-C14:1) + H2O -> Sn-Glycero-3-phosphoethanolamine + H+ + Tetradecenoate (n-C14:1)  (periplasm)
   Genes: ECOLC_RS16795

199. Phospholipase A2 (phosphatidylethanolamine, n-C16:0) (periplasm)
   H2O + Phosphatidylethanolamine (dihexadecanoyl, n-C16:0) -> 1-Acyl-sn-glycero-3-phosphoethanolamine (n-C16:0) + H+ + Hexadecanoate (n-C16:0)  (periplasm)
   Genes: ECOLC_RS22580

200. Lysophospholipase L1 (2-acylglycerophosphoethanolamine, n-C16:0) (periplasm)
   1-Acyl-sn-glycero-3-phosphoethanolamine (n-C16:0) + H2O -> Sn-Glycero-3-phosphoethanolamine + H+ + Hexadecanoate (n-C16:0)  (periplasm)
   Genes: ECOLC_RS16795

201. Phospholipase A2 (phosphatidylethanolamine, n-C16:1) (periplasm)
   H2O + Phosphatidylethanolamine (dihexadec-9enoyl, n-C16:1) -> 1-Acyl-sn-glycero-3-phosphoethanolamine (n-C16:1) + H+ + Hexadecenoate (n-C16:1)  (periplasm)
   Genes: ECOLC_RS22580

202. Lysophospholipase L1 (2-acylglycerophosphoethanolamine, n-C16:1) (periplasm)
   1-Acyl-sn-glycero-3-phosphoethanolamine (n-C16:1) + H2O -> Sn-Glycero-3-phosphoethanolamine + H+ + Hexadecenoate (n-C16:1)  (periplasm)
   Genes: ECOLC_RS16795

203. Lysophospholipase L2 (2-acylglycerophosphotidate, n-C18:0), EC 3.1.1.5
   2-octadecanoyl-sn-glycerol 3-phosphate + H2O -> Glycerol 3-phosphate + 2 H+ + Octadecanoate (n-C18:0)  (cytosol)
   Genes: ECOLC_RS22560

204. 2-acyl-glycerophospho-ethanolamine acyltransferase (n-C18:0), EC 2.3.1.40
   2-Acyl-sn-glycero-3-phosphoethanolamine (n-C18:0) + ATP + Octadecanoate (n-C18:0) -> AMP + Phosphatidylethanolamine (dioctadecanoyl, n-C18:0) + Diphosphate  (cytosol)
   Genes: ECOLC_RS04690

205. 2-acyl-glycerophospho-glycerol acyltransferase (n-C18:0)
   2-Acyl-sn-glycero-3-phosphoglycerol (n-C18:0) + ATP + Octadecanoate (n-C18:0) -> AMP + Phosphatidylglycerol (dioctadecanoyl, n-C18:0) + Diphosphate  (cytosol)
   Genes: ECOLC_RS04690

206. Acyl-(acyl carrier protein):phosphate acyltransferase (C18:0)
   H+ + Octadecanoyl-ACP (n-C18:0ACP) + Phosphate -> Acyl carrier protein + Octadecanoyl-phosphate (n-C18:0)  (cytosol)
   Genes: ECOLC_RS13450 and ECOLC_RS13470

207. Acylphosphatase (C18:0)
   H2O + Octadecanoyl-phosphate (n-C18:0) -> 2 H+ + Octadecanoate (n-C18:0) + Phosphate  (cytosol)
   Genes: ECOLC_RS14125

208. Acyl-(acyl carrier protein):phosphate acyltransferase (C18:1)
   H+ + Cis-octadec-11-enoyl-[acyl-carrier protein] (n-C18:1) + Phosphate -> Acyl carrier protein + Octadecanoyl-phosphate (n-C18:1)  (cytosol)
   Genes: ECOLC_RS13450 and ECOLC_RS13470

209. Acylphosphatase (C18:1)
   H2O + Octadecanoyl-phosphate (n-C18:1) -> 2 H+ + Octadecenoate (n-C18:1) + Phosphate  (cytosol)
   Genes: ECOLC_RS14125

210. 2-acyl-glycerophospho-ethanolamine acyltransferase (n-C18:1)
   2-Acyl-sn-glycero-3-phosphoethanolamine (n-C18:1) + ATP + Octadecenoate (n-C18:1) -> AMP + Phosphatidylethanolamine (dioctadec-11-enoyl, n-C18:1) + Diphosphate  (cytosol)
   Genes: ECOLC_RS04690

211. 2-acyl-glycerophospho-glycerol acyltransferase (n-C18:1)
   2-Acyl-sn-glycero-3-phosphoglycerol (n-C18:1) + ATP + Octadecenoate (n-C18:1) -> AMP + Phosphatidylglycerol (dioctadec-11-enoyl, n-C18:1) + Diphosphate  (cytosol)
   Genes: ECOLC_RS04690

212. Lysophospholipase L2 (2-acylglycerophosphotidate, n-C12:0), EC 3.1.1.5
   2-dodecanoyl-sn-glycerol 3-phosphate + H2O -> Dodecanoate (n-C12:0) + Glycerol 3-phosphate + 2 H+  (cytosol)
   Genes: ECOLC_RS22560

213. Lysophospholipase L2 (2-acylglycerophosphotidate, n-C14:0), EC 3.1.1.5
   2-tetradecanoyl-sn-glycerol 3-phosphate + H2O -> Glycerol 3-phosphate + 2 H+ + Tetradecanoate (n-C14:0)  (cytosol)
   Genes: ECOLC_RS22560

214. Lysophospholipase L2 (2-acylglycerophosphotidate, n-C14:1), EC 3.1.1.5
   2-tetradec-7-enoyl-sn-glycerol 3-phosphate + H2O -> Glycerol 3-phosphate + 2 H+ + Tetradecenoate (n-C14:1)  (cytosol)
   Genes: ECOLC_RS22560

215. Lysophospholipase L2 (2-acylglycerophosphotidate, n-C16:0), EC 3.1.1.5
   2-hexadecanoyl-sn-glycerol 3-phosphate + H2O -> Glycerol 3-phosphate + 2 H+ + Hexadecanoate (n-C16:0)  (cytosol)
   Genes: ECOLC_RS22560

216. Lysophospholipase L2 (2-acylglycerophosphotidate, n-C16:1)
   2-hexadec-9-enoyl-sn-glycerol 3-phosphate + H2O -> Glycerol 3-phosphate + 2 H+ + Hexadecenoate (n-C16:1)  (cytosol)
   Genes: ECOLC_RS22560

217. Lysophospholipase L2 (2-acylglycerophosphotidate, n-C18:1)
   2-octadec-11-enoyl-sn-glycerol 3-phosphate + H2O -> Glycerol 3-phosphate + 2 H+ + Octadecenoate (n-C18:1)  (cytosol)
   Genes: ECOLC_RS22560

218. Phosphatidylglycerol phosphate phosphatase (periplasm, n-C14:0)
   H2O + Phosphatidylglycerophosphate (ditetradecanoyl, n-C14:0) -> Phosphatidylglycerol (ditetradecanoyl, n-C14:0) + Phosphate  (periplasm)
   Genes: ECOLC_RS17275 or ECOLC_RS12575

219. Phosphatidylglycerol phosphate phosphatase (periplasm, n-C14:1)
   H2O + Phosphatidylglycerophosphate (ditetradec-7-enoyl, n-C14:1) -> Phosphatidylglycerol (ditetradec-7-enoyl, n-C14:1) + Phosphate  (periplasm)
   Genes: ECOLC_RS17275 or ECOLC_RS12575

220. Phosphatidylglycerol phosphate phosphatase (periplasm, n-C16:0), EC 3.1.3.27
   H2O + Phosphatidylglycerophosphate (dihexadecanoyl, n-C16:0) -> Phosphatidylglycerol (dihexadecanoyl, n-C16:0) + Phosphate  (periplasm)
   Genes: ECOLC_RS17275 or ECOLC_RS12575

221. Phosphatidylglycerol phosphate phosphatase (periplasm, n-C16:1), EC 3.1.3.27
   H2O + Phosphatidylglycerophosphate (dihexadec-9-enoyl, n-C16:1) -> Phosphatidylglycerol (dihexadec-9-enoyl, n-C16:1) + Phosphate  (periplasm)
   Genes: ECOLC_RS17275 or ECOLC_RS12575

222. Phospholipase A1 (phosphatidylethanolamine, n-C12:0) (periplasm)
   H2O + Phosphatidylethanolamine (didodecanoyl, n-C12:0) -> 2-Acyl-sn-glycero-3-phosphoethanolamine (n-C12:0) + Dodecanoate (n-C12:0) + H+  (periplasm)
   Genes: ECOLC_RS22580

223. Phospholipase A1 (phosphatidylethanolamine, n-C14:0) (periplasm)
   H2O + Phosphatidylethanolamine (ditetradecanoyl, n-C14:0) -> 2-Acyl-sn-glycero-3-phosphoethanolamine (n-C14:0) + H+ + Tetradecanoate (n-C14:0)  (periplasm)
   Genes: ECOLC_RS22580

224. Phospholipase A1 (phosphatidylethanolamine, n-C14:1) (periplasm)
   H2O + Phosphatidylethanolamine (ditetradec-7-enoyl, n-C14:1) -> 2-Acyl-sn-glycero-3-phosphoethanolamine (n-C14:1) + H+ + Tetradecenoate (n-C14:1)  (periplasm)
   Genes: ECOLC_RS22580

225. Phospholipase A1 (phosphatidylethanolamine, n-C16:0) (periplasm), EC 3.1.1.32
   H2O + Phosphatidylethanolamine (dihexadecanoyl, n-C16:0) -> 2-Acyl-sn-glycero-3-phosphoethanolamine (n-C16:0) + H+ + Hexadecanoate (n-C16:0)  (periplasm)
   Genes: ECOLC_RS22580

226. Phosphatidylglycerol phosphate phosphatase (periplasm, n-C18:0), EC 3.1.3.27
   H2O + Phosphatidylglycerophosphate (dioctadecanoyl, n-C18:0) -> Phosphatidylglycerol (dioctadecanoyl, n-C18:0) + Phosphate  (periplasm)
   Genes: ECOLC_RS17275 or ECOLC_RS12575

227. Phosphatidylglycerol phosphate phosphatase (periplasm, n-C18:1), EC 3.1.3.27
   H2O + Phosphatidylglycerophosphate (dioctadec-11-enoyl, n-C18:1) -> Phosphatidylglycerol (dioctadec-11-enoyl, n-C18:1) + Phosphate  (periplasm)
   Genes: ECOLC_RS17275 or ECOLC_RS12575

228. Phospholipase A2 (phosphatidylethanolamine, n-C18:0) (periplasm)
   H2O + Phosphatidylethanolamine (dioctadecanoyl, n-C18:0) -> 1-Acyl-sn-glycero-3-phosphoethanolamine (n-C18:0) + H+ + Octadecanoate (n-C18:0)  (periplasm)
   Genes: ECOLC_RS22580

229. Lysophospholipase L1 (2-acylglycerophosphoethanolamine, n-C18:0) (periplasm)
   1-Acyl-sn-glycero-3-phosphoethanolamine (n-C18:0) + H2O -> Sn-Glycero-3-phosphoethanolamine + H+ + Octadecanoate (n-C18:0)  (periplasm)
   Genes: ECOLC_RS16795

230. Phospholipase A1 (phosphatidylethanolamine, n-C16:1) (periplasm)
   H2O + Phosphatidylethanolamine (dihexadec-9enoyl, n-C16:1) -> 2-Acyl-sn-glycero-3-phosphoethanolamine (n-C16:1) + H+ + Hexadecenoate (n-C16:1)  (periplasm)
   Genes: ECOLC_RS22580

231. Phospholipase A1 (phosphatidylethanolamine, n-C18:0) (periplasm), EC 3.1.1.32
   H2O + Phosphatidylethanolamine (dioctadecanoyl, n-C18:0) -> 2-Acyl-sn-glycero-3-phosphoethanolamine (n-C18:0) + H+ + Octadecanoate (n-C18:0)  (periplasm)
   Genes: ECOLC_RS22580

232. Phospholipase A1 (phosphatidylethanolamine, n-C18:1) (periplasm)
   H2O + Phosphatidylethanolamine (dioctadec-11-enoyl, n-C18:1) -> 2-Acyl-sn-glycero-3-phosphoethanolamine (n-C18:1) + H+ + Octadecenoate (n-C18:1)  (periplasm)
   Genes: ECOLC_RS22580

233. Phospholipase A2 (phosphatidylethanolamine, n-C18:1) (periplasm)
   H2O + Phosphatidylethanolamine (dioctadec-11-enoyl, n-C18:1) -> 1-Acyl-sn-glycero-3-phosphoethanolamine (n-C18:1) + H+ + Octadecenoate (n-C18:1)  (periplasm)
   Genes: ECOLC_RS22580

234. Lysophospholipase L1 (2-acylglycerophosphoethanolamine, n-C18:1) (periplasm)
   1-Acyl-sn-glycero-3-phosphoethanolamine (n-C18:1) + H2O -> Sn-Glycero-3-phosphoethanolamine + H+ + Octadecenoate (n-C18:1)  (periplasm)
   Genes: ECOLC_RS16795

235. Lysophospholipase L2 (2-acylglycerophosphoethanolamine, n-C12:0)
   2-Acyl-sn-glycero-3-phosphoethanolamine (n-C12:0) + H2O -> Dodecanoate (n-C12:0) + Sn-Glycero-3-phosphoethanolamine + H+  (cytosol)
   Genes: ECOLC_RS22560

236. Lysophospholipase L2 (2-acylglycerophosphoethanolamine, n-C14:0)
   2-Acyl-sn-glycero-3-phosphoethanolamine (n-C14:0) + H2O -> Sn-Glycero-3-phosphoethanolamine + H+ + Tetradecanoate (n-C14:0)  (cytosol)
   Genes: ECOLC_RS22560

237. Lysophospholipase L2 (2-acylglycerophosphoethanolamine, n-C14:1)
   2-Acyl-sn-glycero-3-phosphoethanolamine (n-C14:1) + H2O -> Sn-Glycero-3-phosphoethanolamine + H+ + Tetradecenoate (n-C14:1)  (cytosol)
   Genes: ECOLC_RS22560

238. Lysophospholipase L2 (2-acylglycerophosphoethanolamine, n-C16:0), EC 3.1.1.5
   2-Acyl-sn-glycero-3-phosphoethanolamine (n-C16:0) + H2O -> Sn-Glycero-3-phosphoethanolamine + H+ + Hexadecanoate (n-C16:0)  (cytosol)
   Genes: ECOLC_RS22560

239. Lysophospholipase L2 (2-acylglycerophosphoethanolamine, n-C16:1)
   2-Acyl-sn-glycero-3-phosphoethanolamine (n-C16:1) + H2O -> Sn-Glycero-3-phosphoethanolamine + H+ + Hexadecenoate (n-C16:1)  (cytosol)
   Genes: ECOLC_RS22560

240. Lysophospholipase L2 (2-acylglycerophosphoethanolamine, n-C18:0), EC 3.1.1.5
   2-Acyl-sn-glycero-3-phosphoethanolamine (n-C18:0) + H2O -> Sn-Glycero-3-phosphoethanolamine + H+ + Octadecanoate (n-C18:0)  (cytosol)
   Genes: ECOLC_RS22560

241. Lysophospholipase L2 (2-acylglycerophosphoethanolamine, n-C18:1)
   2-Acyl-sn-glycero-3-phosphoethanolamine (n-C18:1) + H2O -> Sn-Glycero-3-phosphoethanolamine + H+ + Octadecenoate (n-C18:1)  (cytosol)
   Genes: ECOLC_RS22560

242. Lysophospholipase L2 (2-acylglycerophosphoglycerol, n-C12:0)
   2-Acyl-sn-glycero-3-phosphoglycerol (n-C12:0) + H2O -> Dodecanoate (n-C12:0) + Glycerophosphoglycerol + H+  (cytosol)
   Genes: ECOLC_RS22560

243. Lysophospholipase L2 (2-acylglycerophosphoglycerol, n-C14:0)
   2-Acyl-sn-glycero-3-phosphoglycerol (n-C14:0) + H2O -> Glycerophosphoglycerol + H+ + Tetradecanoate (n-C14:0)  (cytosol)
   Genes: ECOLC_RS22560

244. Lysophospholipase L2 (2-acylglycerophosphoglycerol, n-C14:1)
   2-Acyl-sn-glycero-3-phosphoglycerol (n-C14:1) + H2O -> Glycerophosphoglycerol + H+ + Tetradecenoate (n-C14:1)  (cytosol)
   Genes: ECOLC_RS22560

245. Lysophospholipase L2 (2-acylglycerophosphoglycerol, n-C16:0)
   2-Acyl-sn-glycero-3-phosphoglycerol (n-C16:0) + H2O -> Glycerophosphoglycerol + H+ + Hexadecanoate (n-C16:0)  (cytosol)
   Genes: ECOLC_RS22560

246. Lysophospholipase L2 (2-acylglycerophosphoglycerol, n-C16:1)
   2-Acyl-sn-glycero-3-phosphoglycerol (n-C16:1) + H2O -> Glycerophosphoglycerol + H+ + Hexadecenoate (n-C16:1)  (cytosol)
   Genes: ECOLC_RS22560

247. Lysophospholipase L2 (2-acylglycerophosphoglycerol, n-C18:0)
   2-Acyl-sn-glycero-3-phosphoglycerol (n-C18:0) + H2O -> Glycerophosphoglycerol + H+ + Octadecanoate (n-C18:0)  (cytosol)
   Genes: ECOLC_RS22560

248. Lysophospholipase L2 (2-acylglycerophosphoglycerol, n-C18:1)
   2-Acyl-sn-glycero-3-phosphoglycerol (n-C18:1) + H2O -> Glycerophosphoglycerol + H+ + Octadecenoate (n-C18:1)  (cytosol)
   Genes: ECOLC_RS22560

Subsystem: Glycerophospholipid metabolism